(3E)-4,8-dimethylnona-1,3,7-triene biosynthesis I

Organism: Arabidopsis thaliana
Source: AraCyc PMN 17

Identifier: PWY-5434
Pathway class: (3E)-4,8-dimethylnona-1,3,7-triene biosynthesis
Linked pathways: (2E,6E)-farnesyl pyrophosphate -> trans, trans-farnesyl pyrophosphate biosynthesis
References: PMID 12481088, 10805454, 16580034, 10482672, 11607499, 15796607, 21088219, 14756770

Summary:
Supporting evidence for this pathway in Arabidopsis thaliana col: Enzyme(s) that catalyzes one or more of the key reactions in this pathway were predicted in Arabidopsis thaliana col. Summary from MetaCyc: General Background The two acyclic homoterpenes (3E)-4,8-dimethylnona-1,3,7-triene (DMNT) and (3E,7E)-4,8,12-trimethyltrideca-1,3,7,11-tetraene (TMTT) are widespread constituents of flower fragrances. These homoterpenes are released from the foliage of many plant species following herbivore damage. These compounds are part of the arsenal used in plant tritrophic 'indirect defense', which uses the volatile compounds to attract predators of the herbivores and help them locate their prey so that they do less damage to the host plants [PMID 10517823, 16723271]. It has been suggested that DMNT might be stored as a β-glucoside of its sesquiterpenoid precursor (3S,6E)-nerolidol and is cleaved by a β-glucosidase contained in the regurgitant of the feeding insect. DMNT would then be generated by an oxidative degradation as exemplified in this pathway. Synthesis of sesquiterpenes occurs in the cytosol, however, several studies have shown that the isoprene units of DMNT originate both from the cytosolic mevalonate pathway I (eukaryotes and bacteria) and the plastidic methylerythritol phosphate pathway I [PMID 15796607, 16580034]. About This Pathway The FPP isoprenoid precursor to this pathway is first acted on by a terpene synthase to form nerolidol. Two different enantiomers may be formed. Different plant species have been observed to contain one or both of these enantiomers (see refs in ) and plant enzymes that produce both the R-enantiomer [PMID 12481088] and the S-enantiomer [PMID 10805454, 10482672] have been experimentally identified. The next step in the pathway is an oxidative degradation. This was long hypothesized to occur through the activity of a cytochrome p450 monooxygenase, but experimental proof was lacking until an Arabidopsis p450 enzyme, CYP82G1, was discovered that can catalyze the formation of DMNT from (3S,6E)-nerolidol when expressed in yeast [PMID 21088219]. CYP82G1 is unlikely to perform this function in planta because Arabidopsis thaliana does not appear to have a nerolidol synthase. However, several potential orthologs of this enzyme in DMNT-producing species may be good candidates to test for DMNT synthase activty. For example, poplar produces DMNT [PMID 14756770] and has a member of the CYP82 family of enzymes, CYP82L2 with 53% amino acid identity to CYP82G1[PMID 21088219]. Although CYP82G1 acted on the (3S,6E)-nerolidol and a number of other plant species, such as Phaseolus lunatus (lima bean), exclusively act on the S-enantiomer, a broad survey of plants revealed that there are examples of species where both enantiomers can be used. And a direct test revealed that the R-enantiomer can be taken up and used by maize to produce DMNT [PMID 12481088]. Although there is now firm evidence that a cytochrome p450 enzyme can catalyze the formation of DMNT the exact mechanism of enzyme action is still being investigated. For instance, it is possible that CYP82G1 may promote the direct transformation of (3S,6E)-nerolidol to DMNT with the concomittant release of but-3-en-2-one as depicted in this pathway diagram. However, this reaction is labeled a "hypothetical" because this has not been experimentally verified. Interestingly, the formation of but-3-en-2-one has not been detected in reactions using an analogous compound TMTT when CYP82G1 is expressed in yeast (see TMTT biosynthesis)[PMID 21088219]. The authors state that but-3-en-2-one may not be detected because of its high chemical reactivity. However, it is also possible that a two-step conversion may occur that includes the formation of intermediate C-13 compound (E)-geranylacetone. This compound has been detected to exist in numerous plant species such as apple and Eucalyptus falcata [PMID 20860027, 20658674]. Several researchers have examined this (3S,6E)-nerolidol to DMNT chemical conversion in different plants ( and see refs in [PMID 21088219]), but further work will be required to clarify the exact manner in which the final step of this pathway is executed. Interestingly, a second pathway for the production of (3E)-4,8-dimethylnona-1,3,7-triene has been discovered in the roots of Arabidopsis thaliana - see (3E)-4,8-dimethylnona-1,3,7-triene biosynthesis II.

Reaction steps:
1. (2E,6E)-farnesyl pyrophosphate + H2O => (3S,6E)-nerolidol + pyrophosphate (EC 4.2.3.48; RXN-8616)
   no enzyme is linked to this step in the database
2. (3S,6E)-nerolidol + a reduced [NADPH-hemoprotein reductase] + dioxygen => (3E)-4,8-dimethylnona-1,3,7-triene + but-3-en-2-one + an oxidized [NADPH-hemoprotein reductase] + H2O (EC 1.14.14.59; RXN-11911)
   enzyme: DMNT synthase, encoded by CYP82G1 (AT3G25180); evidence: PMID 21088219, 11710601. Note: CYP82G1 is a member of the cytochrome p450 monooxygenase family of enzymes that appears to play an important role in volatile homoterpene production in Arabidopsis thaliana col, and more specifically, catalyzes the final step in the production of 4,8,12-trimethyl-1,3,7,11-tridecatetraene (TMTT) and (3E)-4,8-dimethylnona-1,3,7-triene (DMNT) [PMID 21088219]. The exact mechanism of enzyme action is still being investigated. It is possible that CYP82G1 may promote the direct transformation of (E,E)-geranyllinalool and (3R,6E)-nerolidol to TMTT and DMNT, respectively, with the concomittant release of but-1-en-3-one. But it is also possible that a two-step conversion occurs that includes the formation of intermediate compounds C18 (E,E)-farnesylacetone (from TMTT) and C13 (E)-geranylacetone (from DMNT) [PMID 21088219]. CYP82G1 appears to be relatively specific for these two substrates because enzyme assays performed in yeast with several different structural isomers and related compounds, such as (3R)-linalool did not lead to product formation [PMID 21088219]. Both TMTT and DMNT have been implicated in plant defense and plant communication in a number of other species. Arabidopsis makes no, or only marginal levels of, DMNT in planta likely due to the apparent absence of a nerolidol synthase enzyme (see DMNT biosynthesis). However, TMTT is produced by Arabidopsis, particularly in some biotic stress situations. For example, leaf damage by the specialist herbivore pest Pieris rapae can lead to TMTT production which then attracts the parasitoid wasp Cotesia rubecula that feeds on P. rapae larvae to reduce the damage they inflict[PMID 11710601]. This is consistent with the observation that CYP82G1 transcript levels are increased in inflorescences and leaves following insect feeding. In addition, there is evidence that transcript levels for CYP82G1 are elevated in response to a fungal elicitor and infection with Pseudomonas syringae pv. tomato str. DC3000 [PMID 21088219]. Several lines of evidence suggest that multiple layers of regulation contribute to the control of CYP82G1 and the biosynthesis of TMTT. For example, CYP82G1 has a high transcription coexpression coefficient with the upstream enzyme in the pathway, GES, CYP82G1 transcripts may be stabilized by elicitor treatment, and TMTT production depends, in an unknown way, on the jasmonate-signalling associated F-box protein COI1 [PMID 21088219].
3. (2E,6E)-farnesyl pyrophosphate + H2O => (3R,6E)-nerolidol + pyrophosphate (EC 4.2.3.49; RXN-11575)
   no enzyme is linked to this step in the database
4. H+ + (3R,6E)-nerolidol + NADPH + dioxygen => (3E)-4,8-dimethylnona-1,3,7-triene + but-3-en-2-one + NADP+ + 2 H2O (EC 1.14.13; RXN-8619)
   no enzyme is linked to this step in the database

Genes (1): CYP82G1
